Caption: Schematic diagram of drug-loaded MNs remodeling the pathological microenvironment of scar tissue (A ROS- and MMPs-responsive separating MNs was developed by UV-crosslinking GelMA with a 5-FuA prodrug for sustained in situ drug release. The MNs tips respond to elevated ROS and MMP-2/9 in HS, triggering localized 5-FuA release that promotes fibroblast apoptosis, modulates inflammatory and keratinocyte pathways, and inhibits collagen over-deposition. Using a rabbit ear HS model verified that the relationship between MNs drug loading and scar thickness) (Yang et al., 2024)
Paper: Advances in clinical applications of microneedle. Kequan Chen, et al. Front Pharmacol. 2025;16(NA). PMC12242436, F7
Pathway figure: Drug-loaded MNs remodeling the pathological microenvironment of scar tissue (A ROS- and MMPs-responsive separating MNs was developed by UV-crosslinking GelMA with a 5-FuA prodrug for sustained in situ drug release
